Regulon: TPP regulon
Species: Pelobacter propionicus DSM 2379
Database: RegPrecise 3
Biological process: Thiamine biosynthesis
Effector: Thiamine pyrophosphate
Regulator family: RF00059
Regulog: TPP - Desulfuromonadales
Regulator type: RNA regulatory element
Size: 7 genes in 2 operons
Method: comparative genomics reconstruction; positions are relative to the first gene's start codon

Regulated operons:
Operon thiS-thiG-thiE-COG1242
  Element: AAAAACGCTGGGGGA... at -146 (score 72.1)
  thiS (Ppro_3474): Thiamine biosynthesis protein ThiS
  thiG (Ppro_3475): Thiazole synthase
  thiE (Ppro_3476): Thiamine monophosphate synthase
  COG1242 (Ppro_3477): Predicted Fe-S oxidoreductase
Operon thiED-thiC-Ppro_2597
  Element: TAAGGCCCTGGGGGA... at -181 (score 75)
  thiED (Ppro_2595): Thiamin-phosphate pyrophosphorylase (EC 2.5.1.3) / Phosphomethylpyrimidine kinase (EC 2.7.4.7)
  thiC (Ppro_2596): Thiamin biosynthesis protein ThiC
  Ppro_2597: hypothetical protein
